uridine 3'5'-cyclic monophosphate (cpd24439) in ModelSEED biochemistry

formula C9H10N2O8P, charge -1, mass 306.0; SMILES O=c1ccn([C@@H]2O[C@@H]3COP(=O)([O-])O[C@H]3[C@H]2O)c(=O)[nH]1; InChIKey NXIHNBWNDCFCGL-XVFCMESISA-M

Synonyms: 3',5'-cyclic UMP; cyclic 3'5'-uridine monophosphate; cyclic-UMP; uridine 3',5'-cyclic monophosphate

MetaCyc CPD-3727; ChEBI 184387

Formed in:
- UTP <=> PPi + uridine 3'5'-cyclic monophosphate (rxn56746)
Consumed in:
- H2O + uridine 3'5'-cyclic monophosphate => H+ + UMP (rxn56950)